Organism: Caulobacter sp. (strain K31)

Sub-pathway: L-tryptophan from chorismate
Step 2 of 5: Anthranilate phosphoribosyltransferase, gene trpD (Caul_2777), UniProt B0SYZ3, EC 2.4.2.18
  N-(5-phospho-beta-D-ribosyl)anthranilate + diphosphate = 5-phospho-alpha-D-ribose 1-diphosphate + anthranilate [RHEA:11768]
  Cofactors: Mg(2+)
  Evidence for the pathway: by sequence model
Step 3 of 5: N-(5'-phosphoribosyl)anthranilate isomerase, gene trpF (Caul_4975), UniProt B0T692, EC 5.3.1.24
  N-(5-phospho-beta-D-ribosyl)anthranilate = 1-(2-carboxyphenylamino)-1-deoxy-D-ribulose 5-phosphate [RHEA:21540]
  Evidence for the pathway: by sequence model
Step 4 of 5: Indole-3-glycerol phosphate synthase, gene trpC (Caul_2778), UniProt B0SYZ4, EC 4.1.1.48
  1-(2-carboxyphenylamino)-1-deoxy-D-ribulose 5-phosphate + H(+) = (1S,2R)-1-C-(indol-3-yl)glycerol 3-phosphate + CO2 + H2O [RHEA:23476]
  Evidence for the pathway: by sequence model
Step 5 of 5: Tryptophan synthase alpha chain, gene trpA (Caul_4977), UniProt B0T694, EC 4.2.1.20
  (1S,2R)-1-C-(indol-3-yl)glycerol 3-phosphate + L-serine = D-glyceraldehyde 3-phosphate + L-tryptophan + H2O [RHEA:10532]
  Function: The alpha subunit is responsible for the aldol cleavage of indoleglycerol phosphate to indole and glyceraldehyde 3-phosphate.
  Evidence for the pathway: by sequence model

Pathway: L-tryptophan biosynthesis (amino-acid biosynthesis) in Caulobacter sp. (strain K31).
